Type: complex
Organism: Homo sapiens

Curated causal relations that act on it:
TOB1 (Protein Tob1) down-regulates the activity of [this complex] by binding.
  Evidence (PMID 18377426; Homo sapiens, HeLa cell): We found that Tob associates with the [this complex]. The carboxyl-terminal half of Tob interacted with Cnot1, a core protein of the [this complex]. We further showed that the deadenylase activity associated with the complex was suppressed in vitro by Tob.

TOB2 (Protein Tob2) down-regulates the activity of [this complex] by binding.
  Evidence (PMID 18377426; Homo sapiens, HeLa cell): We found that Tob associates with the [this complex]. The carboxyl-terminal half of Tob interacted with Cnot1, a core protein of the [this complex]. We further showed that the deadenylase activity associated with the complex was suppressed in vitro by Tob.

CNOT1 (CCR4-NOT transcription complex subunit 1) is a component of [this complex].
  Evidence (PMID 19558367; Homo sapiens): In the present study, we examine the composition of the human [this complex] in an in-depth proteomic approach using stable cell lines expressing tagged CNOT proteins. We find at least four different variants of the human complex, consisting of seven stable core proteins and mutually exclusive associated mRNA deadenylase subunits. Interestingly, human CNOT4 is in a separate approximately 200 kDa complex. Furthermore, analyses of associated proteins indicate involvement of Ccr4-Not complexes in splicing, transport and localization of RNA molecules.

CNOT10 (CCR4-NOT transcription complex subunit 10) is a component of [this complex].
  Evidence (PMID 19558367; Homo sapiens): In the present study, we examine the composition of the human [this complex] in an in-depth proteomic approach using stable cell lines expressing tagged CNOT proteins. We find at least four different variants of the human complex, consisting of seven stable core proteins and mutually exclusive associated mRNA deadenylase subunits. Interestingly, human CNOT4 is in a separate approximately 200 kDa complex. Furthermore, analyses of associated proteins indicate involvement of Ccr4-Not complexes in splicing, transport and localization of RNA molecules.

CNOT11 (CCR4-NOT transcription complex subunit 11) is a component of [this complex].
  Evidence (PMID 19558367; Homo sapiens): In the present study, we examine the composition of the human [this complex] in an in-depth proteomic approach using stable cell lines expressing tagged CNOT proteins. We find at least four different variants of the human complex, consisting of seven stable core proteins and mutually exclusive associated mRNA deadenylase subunits. Interestingly, human CNOT4 is in a separate approximately 200 kDa complex. Furthermore, analyses of associated proteins indicate involvement of Ccr4-Not complexes in splicing, transport and localization of RNA molecules.

CNOT2 (CCR4-NOT transcription complex subunit 2) is a component of [this complex].
  Evidence (PMID 19558367; Homo sapiens): In the present study, we examine the composition of the human [this complex] in an in-depth proteomic approach using stable cell lines expressing tagged CNOT proteins. We find at least four different variants of the human complex, consisting of seven stable core proteins and mutually exclusive associated mRNA deadenylase subunits. Interestingly, human CNOT4 is in a separate approximately 200 kDa complex. Furthermore, analyses of associated proteins indicate involvement of Ccr4-Not complexes in splicing, transport and localization of RNA molecules.

CNOT3 (CCR4-NOT transcription complex subunit 3) is a component of [this complex].
  Evidence (PMID 19558367; Homo sapiens): In the present study, we examine the composition of the human [this complex] in an in-depth proteomic approach using stable cell lines expressing tagged CNOT proteins. We find at least four different variants of the human complex, consisting of seven stable core proteins and mutually exclusive associated mRNA deadenylase subunits. Interestingly, human CNOT4 is in a separate approximately 200 kDa complex. Furthermore, analyses of associated proteins indicate involvement of Ccr4-Not complexes in splicing, transport and localization of RNA molecules.

CNOT4 (CCR4-NOT transcription complex subunit 4) is a component of [this complex].
  Evidence (PMID 19558367; Homo sapiens): In the present study, we examine the composition of the human [this complex] in an in-depth proteomic approach using stable cell lines expressing tagged CNOT proteins. We find at least four different variants of the human complex, consisting of seven stable core proteins and mutually exclusive associated mRNA deadenylase subunits. Interestingly, human CNOT4 is in a separate approximately 200 kDa complex. Furthermore, analyses of associated proteins indicate involvement of Ccr4-Not complexes in splicing, transport and localization of RNA molecules.

CNOT6 (CCR4-NOT transcription complex subunit 6) is a component of [this complex].
  Evidence (PMID 19558367; Homo sapiens): In the present study, we examine the composition of the human [this complex] in an in-depth proteomic approach using stable cell lines expressing tagged CNOT proteins. We find at least four different variants of the human complex, consisting of seven stable core proteins and mutually exclusive associated mRNA deadenylase subunits. Interestingly, human CNOT4 is in a separate approximately 200 kDa complex. Furthermore, analyses of associated proteins indicate involvement of Ccr4-Not complexes in splicing, transport and localization of RNA molecules.

CNOT6L (CCR4-NOT transcription complex subunit 6-like) is a component of [this complex].
  Evidence (PMID 19558367; Homo sapiens): In the present study, we examine the composition of the human [this complex] in an in-depth proteomic approach using stable cell lines expressing tagged CNOT proteins. We find at least four different variants of the human complex, consisting of seven stable core proteins and mutually exclusive associated mRNA deadenylase subunits. Interestingly, human CNOT4 is in a separate approximately 200 kDa complex. Furthermore, analyses of associated proteins indicate involvement of Ccr4-Not complexes in splicing, transport and localization of RNA molecules.

CNOT7 (CCR4-NOT transcription complex subunit 7) is a component of [this complex].
  Evidence (PMID 19558367; Homo sapiens): In the present study, we examine the composition of the human [this complex] in an in-depth proteomic approach using stable cell lines expressing tagged CNOT proteins. We find at least four different variants of the human complex, consisting of seven stable core proteins and mutually exclusive associated mRNA deadenylase subunits. Interestingly, human CNOT4 is in a separate approximately 200 kDa complex. Furthermore, analyses of associated proteins indicate involvement of Ccr4-Not complexes in splicing, transport and localization of RNA molecules.

CNOT8 (CCR4-NOT transcription complex subunit 8) is a component of [this complex].
  Evidence (PMID 19558367; Homo sapiens): In the present study, we examine the composition of the human [this complex] in an in-depth proteomic approach using stable cell lines expressing tagged CNOT proteins. We find at least four different variants of the human complex, consisting of seven stable core proteins and mutually exclusive associated mRNA deadenylase subunits. Interestingly, human CNOT4 is in a separate approximately 200 kDa complex. Furthermore, analyses of associated proteins indicate involvement of Ccr4-Not complexes in splicing, transport and localization of RNA molecules.

CNOT9 (CCR4-NOT transcription complex subunit 9) is a component of [this complex].
  Evidence (PMID 19558367; Homo sapiens): In the present study, we examine the composition of the human [this complex] in an in-depth proteomic approach using stable cell lines expressing tagged CNOT proteins. We find at least four different variants of the human complex, consisting of seven stable core proteins and mutually exclusive associated mRNA deadenylase subunits. Interestingly, human CNOT4 is in a separate approximately 200 kDa complex. Furthermore, analyses of associated proteins indicate involvement of Ccr4-Not complexes in splicing, transport and localization of RNA molecules.

TNKS1BP1 (CCR4-NOT transcription complex subunit 12) is a component of [this complex].
  Evidence (PMID 19558367; Homo sapiens): In the present study, we examine the composition of the human [this complex] in an in-depth proteomic approach using stable cell lines expressing tagged CNOT proteins. We find at least four different variants of the human complex, consisting of seven stable core proteins and mutually exclusive associated mRNA deadenylase subunits. Interestingly, human CNOT4 is in a separate approximately 200 kDa complex. Furthermore, analyses of associated proteins indicate involvement of Ccr4-Not complexes in splicing, transport and localization of RNA molecules.

Regulated entity: CCR4-NOT complex
Identifier: SIGNOR-C439
Members: CNOT1, CNOT3, CNOT4, CNOT9, CNOT6L, TNKS1BP1, CNOT10, CNOT2, CNOT8, CNOT7, CNOT11, CNOT6